YM 430
organism not stated, Comparative Toxicogenomics Database, MeSH C106124

Interactions in context:
- YM 430 binds to and results in decreased activity of ADRB1 protein (PMID 9074945)
